2-(4-nitrophenyl)-4-(4-fluorophenyl)-5-(4-pyridinyl)-1H-imidazole
organism not stated, Comparative Toxicogenomics Database, MeSH C408604

2-(4-nitrophenyl)-4-(4-fluorophenyl)-5-(4-pyridinyl)-1H-imidazole results in decreased activity of protein:
- MAPK1 (PMID 11299730)
